dsRNA sensors and plasmacytoid dendritic cells in host defense and autoimmunity
dsRNA sensors and plasmacytoid dendritic cells in host defense and autoimmunity. Yaming Wang, et al. Immunol Rev. ;243(1):74-90. PMC3170087, F2

(A). Poly(I:C) promotes CD4+ and CD8+ T cell immunity through the production of IFN-I and other cytokines. Poly(I:C)-mediated IFN-I responses are dependent on stromal expression of MDA5. However, adjuvant effects of poly(I:C) on CD4+ T cell immunity require MDA5 expression in both hematopoietic and stromal compartments. Poly(I:C) triggers the TLR3 pathway in CD8α+ DCs to promote cross-presentation to CD8+ T cells while signaling through MDA5 pathway in stromal cells promotes CD8+ T cell survival and memory formation. (B). Poly(I:C) promotes NK cell activation through the production of IFN-I and IL-12. NK cell activation via IFN-I depends on MDA5-expressing radio-resistant stromal cells while TLR3+ hematopoietic cells promote NK cell activation through IL-12 secretion. The MDA5 pathway plays a dominant role in NK cell responses to poly(I:C) while the TLR3 pathway has a secondary effect.

Candidate Homo sapiens genes, from OCR of the figure and alias matching: TLR3, CD4, IFNG
